Glance at the Molecules That Regulate Oligodendrocyte Myelination
A Glance at the Molecules That Regulate Oligodendrocyte Myelination. Shunqi Wang, et al. Curr Issues Mol Biol. 2022 May;44(5):2194-2216. PMC9164040, F3

The molecules and the potential signaling pathway regulate the OPC proliferation and OL differentiation gene expression. Most of the molecules are exhibited, and the majority of the upstream molecules originate from the cytoplasmic membrane. The sign of blue arrows represents promoting, and the sign of red lines represents inhibiting. AC: Adenylate cyclase.

Candidate Homo sapiens genes, from OCR of the figure and alias matching: NRG1, PTEN, BDNF, GPR37, RHEB, TSC1, TSC2, RAB35, GIP, FGFR1, FGF2, SOX2, RHOA
